microRNA: hsa-miR-1284
Species: Homo sapiens
Database: miRTarBase
Content: experimentally tested microRNA to target interactions; genes are those of the organism named

Repressed targets with strong evidence (2):
- BCL2 (BCL2 apoptosis regulator): qRT-PCR, Western blot; PMID 27627897
- EIF4A1 (eukaryotic translation initiation factor 4A1): Luciferase reporter assay, qRT-PCR, Western blot (site 5'AUUUUUACAUUGUUUUGUAUAGU3'); PMID 26936591

Weak evidence from CLASH, PMID 23622248 (1):
PRRC2B

Weak evidence from HITS-CLIP, PMID 19536157 (1):
FIG4

Weak evidence from HITS-CLIP, PMID 23313552 (7):
- INPP5B (inositol polyphosphate-5-phosphatase B)
- SFT2D3 (SFT2 domain containing 3)
- SPAG9 (sperm associated antigen 9)
- ARID5B (AT-rich interaction domain 5B)
- ZNF800 (zinc finger protein 800)
- LDLR (low density lipoprotein receptor)
- CRNKL1 (crooked neck pre-mRNA splicing factor 1)

Weak evidence from HITS-CLIP, PMID 23824327 (14):
- SRSF7 (serine and arginine rich splicing factor 7)
- YAE1 (YAE1 maturation factor of ABCE1)
- COX17 (cytochrome c oxidase copper chaperone COX17)
- SCN4A (sodium voltage-gated channel alpha subunit 4)
- PKN2 (protein kinase N2)
- DRC5 (dynein regulatory complex subunit 5)
- PHF8 (PHD finger protein 8)
- FKBP9 (FKBP prolyl isomerase 9)
- KIAA1549L (KIAA1549 like)
- MTPN (myotrophin)
- TBCK (TBC1 domain containing kinase)
- SLC1A4 (solute carrier family 1 member 4)
- IKBKG (inhibitor of nuclear factor kappa B kinase regulatory subunit gamma)
- MTA3 (metastasis associated 1 family member 3)

Weak evidence from PAR-CLIP, HITS-CLIP, PMID 21572407 (1):
PRR23A

Weak evidence from PAR-CLIP, PMID 20371350 (3):
WEE1 TTC33 MIMS1

Weak evidence from PAR-CLIP, PMID 21572407 (7):
ADCYAP1, DNAJB4, KCNK10, RCAN2, SIPA1L2, TMTC3, TOR1AIP2

Weak evidence from PAR-CLIP, PMID 22012620 (4):
- BRI3BP (BRI3 binding protein)
- FGF2 (fibroblast growth factor 2)
- HOXA9 (homeobox A9)
- SENP6 (SUMO specific peptidase 6)

Weak evidence from PAR-CLIP, PMID 22291592 (1):
BTG1

Weak evidence from PAR-CLIP, PMID 23446348 (4):
- DNAJB14 (DnaJ heat shock protein family (Hsp40) member B14)
- IKBKE-AS1 (IKBKE antisense RNA 1)
- PMAIP1 (phorbol-12-myristate-13-acetate-induced protein 1)
- TSPAN2 (tetraspanin 2)

Weak evidence from PAR-CLIP, PMID 23592263 (1):
KIF13A

Weak evidence from PAR-CLIP, PMID 26701625 (2):
PRR14L, NFS1

Weak evidence from PAR-CLIP, PMID 27292025 (1):
HMGN2
